Organism: Homo sapiens

Components:
- FGF12 (Fibroblast growth factor 12, UniProt P61328)
- TCOF1 (Treacle protein, UniProt Q13428)
- NOLC1 (Nucleolar and coiled-body phosphoprotein 1, UniProt Q14978)

Evidence: physical interaction evidence used in manual assertion (ECO:0000353); intact:EBI-52311468
References: PMID 36411431, PMID 26399832

Complex: Ribosome biogenesis complex
Complex Portal accession: CPX-8940

Serves as a platform to connect RNA polymerase I with enzymes responsible for ribosomal processing and modification, thus regulating protein translation in cells differentiating to become neural crest cells.

Properties: Complex formation requires both the phosphorylation and ubiquitylation of bNOLC1 and TCOF1. The CRL3-KBTBD8 complex (CPX-8941) ubiquitylates both proteins.

Gene Ontology: ribosome biogenesis (GO:0042254); neural crest cell development (GO:0014032); nucleolus (GO:0005730)